SynGO synapse annotation of Ogt
Organism: Mus musculus
Type: Gene Ontology causal activity model
Rationale: Fig. 4 indicates that OGT regulates the number but not the size of mature synaptic contacts as determined by counting number and puncta size of pre- (VGLUT) and postsynaptic (PSD-95) markers. Fig. 5 shows that there are fewer and more immature spines of OGT KO neurons as assessed by the analysis of spines of GFP-expressing neurons. 15/02/2021 Dnyanada: The paper demonstrates a reduction in the number of mature synapses as well as in the morphologically mature spines in OGT KO neurons. Figure 2 and 3 also demonstrate a reduction in the surface expression of GluR2 and GluR3 AMPAR subunits in OGT KO neurons. As the paper does not causally (and chronologically) link these two effects, a separate annotation for the term "regulation of neurotransmitter receptor localisation to postsynaptic specialisation membrane" was made (SynGO ID: 4521).. Experimental description: We developed a mouse model where OGT was deleted genetically from mature brain neurons in vivo... (p. 1685) (cKO: PMID 26989246)

Annotated activities:
1. activity of Ogt [cell fractionation, cell-based assay, confocal microscopy, immunodetection assay, knockout, over expression analysis, qualitative western immunoblotting: PMID 28143929]
   part of: regulation of synapse assembly (occurs in glutamatergic synapse (part of hippocampal formation)) [PMID 28143929]
2. activity of Ogt [cell fractionation, cell-based assay, confocal microscopy, immunodetection assay, knockout, over expression analysis, qualitative western immunoblotting: PMID 28143929]
   part of: regulation of synapse assembly (occurs in glutamatergic synapse (part of cerebral cortex)) [PMID 28143929]

Gene products: Ogt